Automatic matches of the figure's words to Homo sapiens gene names (unchecked): IRS1, MTOR, RICTOR, PDE3B, GSK3A, GSK3B, EIF4E

Caption: Composite changes in gene expression of members of the insulin signaling pathway in the liver, skeletal muscle, and adipose tissue in response to prenatal T excess: IR, IRS-1 and -2, PI3K, AKt, Glut-2 and -4, GSK-3α and -3β), mTOR, rictor, eIF4E, ERK1, PPARγ, HSL, G6Pase), and PEPCK.
Paper: Developmental Programming: Differential Effects of Prenatal Testosterone Excess on Insulin Target Tissues. Shadia E. Nada, et al. Endocrinology. 2010 Nov;151(11):5165-5173. PMC2954716, Figure 4
Pathway figure: Developmental Programming: Differential Effects of Prenatal Testosterone Excess on Insulin Target Tissues.
